Organism: Mus musculus

Ligands in cell-cell communication lists:
- Htt (Huntingtin): listed by Ding 2016

Receptor: Setd2
Protein name: Histone-lysine N-methyltransferase SETD2